PAEP
Organism: Homo sapiens
Protein name: Glycodelin

Receptors in cell-cell communication lists:
- PTPRC (Receptor-type tyrosine-protein phosphatase C): listed by NicheNet v2